A drug

Properties
- Formula: C18H22N2. C3H6O3
- Exact mass: 356.2100
- Mol weight: 356.46

Efficacy
- Anti-emetic, H1 receptor antagonist

Targets
- HRH1

Pathways of the targets
- Neuroactive ligand-receptor interaction (hsa04080)
- Inflammatory mediator regulation of TRP channels (hsa04750)

Interactions
- Drug interaction

Class
- Anti-allergic agent
- DG01557  Histamine receptor antagonist
- DG01482  Histamine receptor H1 antagonist

Name of this drug: Cyclizine lactate (BAN)
KEGG drug D02090
Also called: Marezine (TN)

Classification
- Anatomical Therapeutic Chemical (ATC) classification > R RESPIRATORY SYSTEM > R06 ANTIHISTAMINES FOR SYSTEMIC USE > R06A ANTIHISTAMINES FOR SYSTEMIC USE > R06AE Piperazine derivatives > R06AE03 Cyclizine
- Drug groups > Anti-allergic agent > DG01557  Histamine receptor antagonist > DG01482  Histamine receptor H1 antagonist > DG01105  Cyclizine
- Target-based classification of drugs > G Protein-coupled receptors > Rhodopsin family > Histamine > HRH1

Comment
- ATC code: R06AE03
- Chemical structure group: DG01105

Cross-references
- CAS: 5897-19-8
- PubChem: 7849151
- LigandBox: D02090
- J-GLOBAL: J244.851C
